Automatic matches of the figure's words to Homo sapiens gene names (unchecked): NLRP3, SMAD3, SMAD2

Caption: Proposed pathway diagram linking uric acid to CTGF expression and prostate cancer risk through TGF-β/SMAD signaling in the tumor microenvironment. Soluble uric acid (a metabolic DAMP) activates the NLRP3 inflammasome, causing IL-1β release and ROS generation, which in turn converts latent TGF-β to its active form. Active TGF-β signals through SMAD2/3 to induce CTGF (CCN2) transcription. CTGF is a matricellular factor that strongly induces fibroblast (CAF) activation and ECM deposition and has been implicated in promoting tumor angiogenesis. These stromal changes create a reactive tumor microenvironment (with CAFs, dense ECM, and new vessels) that fosters prostate cancer cell motility and metastatic spread. Experimental studies and reviews describe UA as an inflammasome-activating DAMP, TGF-β/SMAD-driven induction of CTGF, and CTGF’s roles in fibrosis and angiogenesis. The pro-metastatic effects of CTGF in prostate cancer are supported by reports of enhanced prostate cancer cell migration and bone metastasis. Preclinical efficacy of TGF-βR inhibitors in prostate cancer models is documented. All pathways and interventions shown are grounded in these references.Abbreviations: CAF: Cancer-associated fibroblast; CTGF: Connective tissue growth factor; DAMP: Damage-associated molecular pattern; ECM: Extracellular matrix; IL-1β: Interleukin-1 beta; ROS: Reactive oxygen species; TGF-β: Transforming growth factor beta
Paper: Association between serum uric acid and prostate cancer risk: The modifying role of CTGF genotype. Randi Chen, et al. J Clin Transl Res. 2025 Oct 29;11(5). PMC12687944, F2
Pathway figure: Proposed pathway diagram linking uric acid to CTGF expression and prostate cancer risk through TGFB/SMAD signaling in the tumor microenvironment
